Butyrate metabolism and the proposed route for butanol production in R
Metabolic engineering of Rhodopseudomonas palustris for the obligate reduction of n-butyrate to n-butanol. Devin F. R. Doud, et al. Biotechnol Biofuels. 2017;10:178. PMC5504763, F1

Butyrate metabolism and the proposed route for butanol production in R. palustris by the activity of the butyryl-CoA to butanol AdhE2 enzyme. Dotted arrows represent the proposed pathway and solid arrows indicate native metabolism
